Other reactions (part 26 of 36)

ModelSEED model template for human. Each reaction is followed by the functional roles that bring it into a model.

NADPH + O2 + H+ + 6-methoxy-3-methyl-2-all-trans-heptaprenyl-1,4-benzoquinol => H2O + NADP + 2-heptaprenyl-3-methyl-5-hydroxy-6-methoxy-1,4-benzoquinol (rxn25460; gapfilling)
H+ + 3-decaprenyl-4-hydroxybenzoate => CO2 + 2-decaprenylphenol (rxn25461; gapfilling)
NADPH + O2 + H+ + 2-decaprenylphenol => H2O + NADP + 2-decaprenyl-6-hydroxyphenol (rxn25462; gapfilling)
NADPH + O2 + H+ + 2-methoxy-6-(all-trans-decaprenyl)phenol => H2O + NADP + 2-methoxy-6-all trans-decaprenyl-2-methoxy-1,4-benzoquinol (rxn25463; gapfilling)
O2 + 6-methoxy-3-methyl-2-all-trans-decaprenyl-1,4-benzoquinol + Donor-H2 <=> H2O + Acceptor + 3-demethylubiquinol-10 (rxn25464; gapfilling)
2 NADP + 2 H+ + 4 e- <=> 2 NADPH (rxn25467; gapfilling)
O2 + 2 H+ + 2-methoxy-6-(all-trans-nonaprenyl)phenol => H2O + 2-methoxy-6-all trans-nonaprenyl-2-methoxy-1,4-benzoquinol (rxn25468; gapfilling)
NADH + O2 + H+ + 2-nonaprenyl-3-methyl-6-methoxy-1,4-benzoquinol <=> H2O + NAD + 3-demethylubiquinol-9 (rxn25469; gapfilling)
NADPH + O2 + H+ + 3-Octaprenyl-4-hydroxybenzoate => H2O + NADP + 3,4-dihydroxy-5-all-trans-octaprenylbenzoate (rxn25474; gapfilling)
NADPH + O2 + H+ + Nonaprenyl-4-hydroxybenzoate => H2O + NADP + 3,4-dihydroxy-5-all-trans-nonaprenylbenzoate (rxn25475; gapfilling)
NADPH + O2 + H+ + 3-decaprenyl-4-hydroxybenzoate => H2O + NADP + 3,4-dihydroxy-5-all-trans-decaprenylbenzoate (rxn25476; gapfilling)
H+ + 3-(3,7,11,15,19,23-octamethyltetracosa-2,6,10,14,18,22-hexaenyl) -4-hydroxy-5-methoxy-benzoic acid => CO2 + 2-Octaprenyl-6-methoxyphenol (rxn25479; gapfilling)
H+ + 3-(3,7,11,15,19,23-nonamethyltetracosa-2,6,10,14,18,22-hexaenyl) -4-hydroxy-5-methoxy-benzoic acid => CO2 + 2-methoxy-6-(all-trans-nonaprenyl)phenol (rxn25480; gapfilling)
H+ + 3-(3,7,11,15,19,23-decamethyltetracosa-2,6,10,14,18,22-hexaenyl) -4-hydroxy-5-methoxy-benzoic acid => CO2 + 2-methoxy-6-(all-trans-decaprenyl)phenol (rxn25481; gapfilling)
NADPH + O2 + H+ + 3-heptaprenyl-4-hydroxybenzoate => H2O + NADP + 3,4-dihydroxy-5-all-trans-heptaprenylbenzoate (rxn25482; gapfilling)
H+ + 3-(3,7,11,15,19,23-heptamethyltetracosa-2,6,10,14,18,22-hexaenyl) -4-hydroxy-5-methoxy-benzoic acid => CO2 + 2-methoxy-6-(all-trans-heptaprenyl)phenol (rxn25483; gapfilling)
2 NADPH + 2 H+ + Fatty-Acyl-CoA <=> 2 NADP + CoA + Long-chain-alcohols (rxn25507; gapfilling)
Ubiquinol-8 + Acceptor <=> Ubiquinone-8 + Donor-H2 (rxn25512; gapfilling)
Acceptor + ubiquinol(9) <=> Ubiquinone-9 + Donor-H2 (rxn25513; gapfilling)
Acceptor + ubiquinol(10) <=> Ubidecarenone + Donor-H2 (rxn25514; gapfilling)
H2O + NH3 + Ubidecarenone => CO2 + 7 H+ + rhodoquinone-10 (rxn25515; gapfilling)
Icosanoyl-CoA + 1-Dodecanol => CoA + arachidoyl dodecanoate (rxn25516; gapfilling)
H2O + NH3 + Ubiquinone-9 => CO2 + 7 H+ + rhodoquinone-9 (rxn25517; gapfilling)
S-Adenosyl-L-methionine + DMKH2-10 => S-Adenosyl-homocysteine + H+ + MKH2-10 (rxn25518; gapfilling)
S-Adenosyl-L-methionine + DMKH2-11 => S-Adenosyl-homocysteine + H+ + MKH2-11 (rxn25519; gapfilling)
S-Adenosyl-L-methionine + demethylmenaquinol-12 => S-Adenosyl-homocysteine + H+ + MKH2-12 (rxn25520; gapfilling)
10 Isopentenyldiphosphate + Farnesyldiphosphate => 10 PPi + all-trans-tridecaprenyl diphosphate (rxn25521; gapfilling)
S-Adenosyl-L-methionine + DMKH2-13 => S-Adenosyl-homocysteine + H+ + MKH2-13 (rxn25522; gapfilling)
7-deoxyloganetate + UDP-GLUCOSE <=> UDP + H+ + 7-Deoxyloganate (rxn25524; gapfilling)
6 ATP + 3 Glycine + 3 L-Threonine + 3 2,3-Dihydroxybenzoate <=> 3 H2O + 6 PPi + 6 AMP + 3 H+ + Corynebactin (rxn25527; gapfilling)
PPi + L-threonyl-AMP => ATP + H+ + L-Threonine (rxn25529; gapfilling)
ATP + coenzyme F420-2 => PPi + F390-A (rxn25532; gapfilling)
ATP + L-Glutamate + GLN-tRNAs <=> PPi + AMP + H+ + L-glutamyl-tRNAGln (rxn25533; gapfilling)
H2O + 4-isopropenyl-7-methyloxepan-2-one => H+ + 6-Hydroxy-3-isopropenylheptanoates (rxn25538; gapfilling)
ATP + CoA + (3R)-3-Isopropenyl-6-oxoheptanoate <=> ADP + Phosphate + (3R)-3-Isopropenyl-6-oxoheptanoyl-CoA (rxn25548; gapfilling)
Fumarate + m-Xylene => (3-methylbenzyl)succinate (rxn25560; gapfilling)
NAD + (3S,6R)-6-hydroxy-3-isopropenyl-heptanoate <=> NADH + H+ + (3S)-3-Isopropenyl-6-oxoheptanoate (rxn25561; gapfilling)
ATP + CoA + (3S)-3-Isopropenyl-6-oxoheptanoate <=> ADP + Phosphate + (3S)-3-Isopropenyl-6-oxoheptanoyl-CoA (rxn25562; gapfilling)
Succinyl-CoA + (3-methylbenzyl)succinate <=> Succinate + (3-methylbenzyl)succinyl-CoA (rxn25563; gapfilling)
(3-methylbenzyl)succinyl-CoA + Acceptor <=> (3-methylphenyl)itaconyl-CoA + Donor-H2 (rxn25570; gapfilling)
H2O + 6-isopropenyl-3-methyloxepan-2-one => H+ + 6-H-5-I-2-methylhexanoates (rxn25573; gapfilling)
H2O + 3'-Amino-3'-deoxy-AMP <=> Phosphate + 3'-amino-3'-deoxy adenosine (rxn25576; gapfilling)
L-Tyrosine + 3'-amino-3'-deoxy adenosine <=> H2O + N6,N6,O-tridemethylpuromycin (rxn25577; gapfilling)
Acetyl-CoA + N6,N6,O-tridemethylpuromycin => CoA + H+ + N-acetyl-N6,N6,O-tridemethylpuromycin (rxn25578; gapfilling)
H2O + CoA + (3-methylphenyl)itaconyl-CoA + Acceptor <=> Succinyl-CoA + 3-methylbenzoyl-CoA + Donor-H2 (rxn25579; gapfilling)
S-Adenosyl-L-methionine + N-acetyl-N6,N6,O-tridemethylpuromycin => S-Adenosyl-homocysteine + H+ + N-acetyl-N6,O-didemethylpuromycin (rxn25580; gapfilling)
S-Adenosyl-L-methionine + N-acetyl-N6,O-didemethylpuromycin <=> S-Adenosyl-homocysteine + H+ + N-Acetyl-O-demethylpuromycin (rxn25581; gapfilling)
Dihydrostreptomycin 6-phosphate => 2 H+ + Streptomycin 6-phosphate (rxn25595; gapfilling)
Fe(II)-NA => Nicotianamine + Fe+2 (rxn25597; gapfilling)
NADPH + O2 + H+ + (1'S)-averantin => H2O + NADP + (1'S,5'R)-hydroxyaverantin (rxn25607; gapfilling)
NAD + (1'S,5'R)-hydroxyaverantin <=> NADH + H+ + 5'-ketoaverantin (rxn25610; gapfilling)
NADPH + O2 + H+ + hydroxyversicolorone => H2O + NADP + 3-(2-(acetyloxy)ethyl)-2,3-dihydro-2,4,6,8-tetrahydroxyanthra(2,3-b)furan-5,10-dione (rxn25614; gapfilling)
H2O + 3-(2-(acetyloxy)ethyl)-2,3-dihydro-2,4,6,8-tetrahydroxyanthra(2,3-b)furan-5,10-dione => Acetate + versiconal (rxn25615; gapfilling)
NADPH + H+ + hydroxyversicolorone => NADP + versicolorone (rxn25616; gapfilling)
NADPH + H+ + 3-(2-(acetyloxy)ethyl)-2,3-dihydro-2,4,6,8-tetrahydroxyanthra(2,3-b)furan-5,10-dione => NADP + 9,10-Anthracenedione, 2-(3-(acetyloxy)-1-(hydroxymethyl)propyl)-1,3,6,8-tetrahydroxy-, (-)- (rxn25617; gapfilling)
NADPH + H+ + versiconal <=> NADP + 9,10-anthracenedione, 1,3,6,8-tetrahydroxy-2-(3-hydroxy-1-(hydroxymethyl)propyl)-, (-)- (rxn25618; gapfilling)
NADPH + O2 + H+ + versicolorone => H2O + NADP + 9,10-Anthracenedione, 2-(3-(acetyloxy)-1-(hydroxymethyl)propyl)-1,3,6,8-tetrahydroxy-, (-)- (rxn25619; gapfilling)
H2O + 9,10-Anthracenedione, 2-(3-(acetyloxy)-1-(hydroxymethyl)propyl)-1,3,6,8-tetrahydroxy-, (-)- => Acetate + 9,10-anthracenedione, 1,3,6,8-tetrahydroxy-2-(3-hydroxy-1-(hydroxymethyl)propyl)-, (-)- (rxn25620; gapfilling)
H2O + Oxamate => NH3 + Oxalate (rxn25636; gapfilling)
NADPH + H+ + Acetoacetyl-ACP <=> NADP + Beta-3-hydroxybutyryl-ACPs (rxn25637; gapfilling)
NADPH + H+ + Crotonyl-ACPs <=> NADP + Butyryl-ACP (rxn25638; gapfilling)
NADP + Decanoyl-ACP <=> NADPH + H+ + Trans-D2-decenoyl-ACPs (rxn25643; gapfilling)
NADP + Myristoyl-ACPs <=> NADPH + 2 H+ + (2E)-Tetradecenoyl-[acp] (rxn25646; gapfilling)
Malonyl-acyl-carrierprotein- + Myristoyl-ACPs <=> CO2 + 3-oxohexadecanoyl-acp + ACP (rxn25647; gapfilling)
H2O + Palmitoleoyl-ACPs <=> H+ + Palmitoleic acid + ACP (rxn25653; gapfilling)
NADP + R-3-hydroxypetroselinoyl-ACPs <=> NADPH + 3-oxo-petroselinoyl-ACPs (rxn25657; gapfilling)
2 H+ + R-3-hydroxypetroselinoyl-ACPs <=> H2O + Petrosel-2-enoyl-ACPs (rxn25658; gapfilling)
H2O + Cis-vaccenoyl-ACPs <=> H+ + ACP + (Z)-11-octadecenoic acid (rxn25660; gapfilling)
NADPH + H+ + a cis-vaccen-2-enoyl-[acp] <=> NADP + Cis-vaccenoyl-ACPs (rxn25663; gapfilling)
Formaldehyde + H+ + 4-hydroxy-5-methyl-3-2H-furanone <=> H2O + (2E)-ethylidene-4-hydroxy-5-methyl-3(2H)-furanone (rxn25664; gapfilling)
H+ + Acetaldehyde + 4-hydroxy-5-methyl-3-2H-furanone <=> H2O + (2E)-2-ethylidene-4-hydroxy-5-methyl-3(2H)-furanone (rxn25665; gapfilling)
H+ + Propanal + 4-hydroxy-5-methyl-3-2H-furanone <=> H2O + (2E)-4-hydroxy-5-methyl-2-propylidene-3(2H)-furanone (rxn25666; gapfilling)
H+ + Butanal + 4-hydroxy-5-methyl-3-2H-furanone <=> H2O + (2E)-2-butylidene-4-hydroxy-5-methyl-3(2H)-furanone (rxn25667; gapfilling)
NADPH + H+ + (2E)-ethylidene-4-hydroxy-5-methyl-3(2H)-furanone => NADP + 4-hydroxy-2,5-dimethyl-3(2H)-furanone (rxn25668; gapfilling)
NADPH + (2E)-2-ethylidene-4-hydroxy-5-methyl-3(2H)-furanone => NADP + 2-ethyl-4-hydroxy-2-methyl-3(2H)-furanone (rxn25669; gapfilling)
NADPH + (2E)-2-butylidene-4-hydroxy-5-methyl-3(2H)-furanone => NADP + 2-butyl-4-hydroxy-5-methyl-3(2H)-furanone (rxn25670; gapfilling)
beta-D-Fructose 1,6-bisphosphate <=> 4-hydroxy-5-methyl-3-2H-furanone (rxn25671; gapfilling)
NADPH + (2E)-4-hydroxy-5-methyl-2-propylidene-3(2H)-furanone => NADP + 4-hydroxy-5-methyl-2-propyl-3(2H)-furanone (rxn25672; gapfilling)
furaneol (enol form) => 4-hydroxy-2,5-dimethyl-3(2H)-furanone (rxn25673; gapfilling)
S-Adenosyl-L-methionine + furaneol (enol form) <=> S-Adenosyl-homocysteine + H+ + methoxyfuraneol (enol form) (rxn25674; gapfilling)
NAD + UDP-GLUCOSE <=> NADH + H+ + UDP-3-ketoglucose (rxn25677; gapfilling)
L-Glutamine + 2 H+ + UDP-3-ketoglucose <=> L-Glutamate + UDP-kanosamine (rxn25678; gapfilling)
H2O + UDP-kanosamine => UDP + H+ + Kanosamine (rxn25679; gapfilling)
Phosphate + Acyl-[acyl-carrier protein] <=> ACP + Acyl-Phosphates (rxn25683; gapfilling)
Glycerol-3-phosphate + Acyl-Phosphates <=> Phosphate + ACYL-SN-GLYCEROL-3P (rxn25684; gapfilling)
ATP + AHBA + Polyketide-ACP-Proteins <=> PPi + AMP + Amino-Hydroxybenzoyl-Acps (rxn25686; gapfilling)
NADPH + 4 H+ + Malonyl-CoA + 2 D-methylmalonyl-CoA + Amino-Hydroxybenzoyl-Acps <=> NADP + 3 CoA + 3 CO2 + Rifamycin-Tetraketide-Acps (rxn25687; gapfilling)
Rifamycin-Tetraketide-Acps <=> Rifamycin-Cyc-Pentaketide-Acps (rxn25688; gapfilling)
H2O + O2 + Primary-Amines <=> NH3 + H2O2 + Aldehydes (rxn25689; gapfilling)
H2O + O2 + Monoamines <=> H2O2 + Aldehydes + Primary-Amines (rxn25691; gapfilling)
O2 + cis-octadec-9-enoyl-coa + Donor-H2 <=> 2 H2O + Linoleoyl-CoA + Acceptor (rxn25694; gapfilling)
4 NADPH + 14 H+ + Malonyl-CoA + 5 D-methylmalonyl-CoA + Rifamycin-Cyc-Pentaketide-Acps <=> 2 H2O + 4 NADP + 6 CoA + 6 CO2 + Rifamycin-Undecaketide-Acps (rxn25696; gapfilling)
ADPglucose + D-Glucose <=> ADP + H+ + TRHL (rxn25697; gapfilling)
Rifamycin-Undecaketide-Acps <=> Proansamycin X + Polyketide-ACP-Proteins (rxn25698; gapfilling)
Proansamycin X => 3 H+ + 34alpha-deoxy-rifamycin W (rxn25699; gapfilling)
34alpha-deoxy-rifamycin W => Rifamycin W (rxn25700; gapfilling)
D-Glucose + UDP-GLUCOSE <=> UDP + H+ + TRHL (rxn25702; gapfilling)
16:1-delta9-CoA <=> 2 H+ + 16:2-delta9,12-CoA (rxn25703; gapfilling)
16:2-delta9,12-CoA <=> 2 H+ + 16:3-delta9,12,15-CoA (rxn25704; gapfilling)
2 H+ + Malonyl-CoA + Palmitoyl-ACP <=> CoA + CO2 + 3-Oxostearoyl-[acp] (rxn25716; gapfilling)
O2 + H+ + NADH-P-OR-NOP + Thalian-diols <=> 2 H2O + Desaturated-Thalian-diols + NAD-P-OR-NOP (rxn25723; gapfilling)
(E)-2-methylbutanal oxime <=> (Z)-2-methylbutanal oxime (rxn25729; gapfilling)
(Z)-2-methylbutanal oxime => H2O + 2-methylbutyronitrile (rxn25731; gapfilling)
NADPH + O2 + H+ + 2-methylbutyronitrile => H2O + NADP + 2-Hydroxy-2-methylbutyronitriles (rxn25732; gapfilling)
H+ + Malonyl-CoA + Lauroyl-CoA => CoA + CO2 + 3-Oxotetradecanoyl-CoA (rxn25735; gapfilling)
H+ + Malonyl-CoA + Myristoyl-CoA => CoA + CO2 + 3-Oxopalmitoyl-CoA (rxn25736; gapfilling)
H+ + Malonyl-CoA + Butyryl-ACP => CoA + CO2 + 3-Oxohexanoyl-[acp] (rxn25737; gapfilling)
H+ + Malonyl-CoA + Octanoyl-ACP => CoA + CO2 + 3-oxodecanoyl-acp (rxn25739; gapfilling)
H+ + Malonyl-CoA + Decanoyl-ACP => CoA + CO2 + 3-oxododecanoyl-acp (rxn25740; gapfilling)
H+ + Malonyl-CoA + Dodecanoyl-ACP => CoA + CO2 + 3-oxotetradecanoyl-acp (rxn25741; gapfilling)
H+ + Malonyl-CoA + Myristoyl-ACPs <=> CoA + CO2 + 3-oxohexadecanoyl-acp (rxn25742; gapfilling)
NADH + H+ + Crotonyl-ACPs <=> NAD + Butyryl-ACP (rxn25743; gapfilling)
NAD + Decanoyl-ACP <=> NADH + H+ + Trans-D2-decenoyl-ACPs (rxn25747; gapfilling)
NAD + Myristoyl-ACPs <=> NADH + 2 H+ + (2E)-Tetradecenoyl-[acp] (rxn25750; gapfilling)
O2 + Donor-H2 + Linoleoyl-groups <=> 2 H2O + Acceptor + Alpha-linolenoyl-groups (rxn25755; gapfilling)
O2 + Donor-H2 + Oleoyl-groups <=> 2 H2O + Acceptor + Linoleoyl-groups (rxn25758; gapfilling)
H+ + cis-octadec-9-enoyl-coa + Lipids <=> CoA + Oleoyl-groups (rxn25761; gapfilling)
ATP + CoA + Linoleate => PPi + AMP + Linoleoyl-CoA (rxn25762; gapfilling)
ATP + L-Phenylalanine + NRPS-PCP-Proteins <=> PPi + AMP + (3R)-3-amino-4-phenylbutan-2-one-[NRPS-pcp] (rxn25764; gapfilling)
4 ATP + Ornithine + L-Leucine + L-Proline + L-Valine + (3R)-3-amino-4-phenylbutan-2-one-[NRPS-pcp] <=> 4 PPi + 4 AMP + 4 H+ + 5-amino-2-(2-{[1-(2-amino-3-phenylpropanoyl)pyrrolidin-2-yl]formamido}-3-methylbutanamido)-N-(5-methyl-2-oxohexan-3-yl)pentanamide-[acp] (rxn25765; gapfilling)
2 5-amino-2-(2-{[1-(2-amino-3-phenylpropanoyl)pyrrolidin-2-yl]formamido}-3-methylbutanamido)-N-(5-methyl-2-oxohexan-3-yl)pentanamide-[acp] <=> 2 H+ + Gramicidin S + 2 NRPS-PCP-Proteins (rxn25766; gapfilling)
O2 + H+ + Linoleate + NADH-P-OR-NOP <=> H2O + Vernolic acid + NAD-P-OR-NOP (rxn25774; gapfilling)
H2O + Iminodiacetate => Glycine + Glyoxalate + 2 H+ (rxn25779; gapfilling)
CPD-10363 + D-Galactosyl-12-diacyl-glycerols <=> 1,2-Diacyl-sn-glycerol + CPD-10364 (rxn25788; gapfilling)
NADPH + IdB 1027 <=> H2O + NADP + (-)-Epicatechin (rxn25790; gapfilling)
Malonate + Malonate-Decarboxylases-Acetyl-Form <=> Acetate + Malonate-Decarboxylases-Malonyl-Form (rxn25792; gapfilling)
H+ + Malonate-Decarboxylases-Malonyl-Form <=> CO2 + Malonate-Decarboxylases-Acetyl-Form (rxn25793; gapfilling)
Tetrahydrofolate + 3-Methylthiopropionate <=> 5-Methyltetrahydrofolate + 3-mercaptopropanoic acid (rxn25796; gapfilling)
NADH + H+ + DMSO <=> H2O + NAD + Methyl sulfide (rxn25797; gapfilling)
2-Oxoglutarate + L-Serine <=> L-Glutamate + Hydroxypyruvate (rxn25799; gapfilling)
2 H+ + 2-NO-4,6-dinitrotoluene <=> 2-Hydroxylamino-4,6-dinitrotoluene (rxn25801; gapfilling)
2-Hydroxylamino-4,6-dinitrotoluene + UDP-GLUCOSE => UDP + H+ + 2-HADNT O-glucoside (rxn25802; gapfilling)
2 H+ + 2-Hydroxylamino-4,6-dinitrotoluene <=> H2O + 2-Amino-4,6-dinitrotoluene (rxn25803; gapfilling)
2-Amino-4,6-dinitrotoluene + UDP-GLUCOSE => UDP + H+ + 2-ADNT glucoside (rxn25804; gapfilling)
2 H+ + 4-NO-2,6-dinitrotoluene <=> 4-Hydroxylamino-2,6-dinitrotoluene (rxn25806; gapfilling)
4-Hydroxylamino-2,6-dinitrotoluene + UDP-GLUCOSE => UDP + H+ + 4-HADNT O-glucoside (rxn25807; gapfilling)
4-Hydroxylamino-2,6-dinitrotoluene + UDP-GLUCOSE => UDP + H+ + 4-HADNT C-glucoside (rxn25808; gapfilling)
2 H+ + 4-Hydroxylamino-2,6-dinitrotoluene <=> H2O + 4-Amino-2,6-dinitrotoluene (rxn25809; gapfilling)
4-Amino-2,6-dinitrotoluene + UDP-GLUCOSE => UDP + H+ + 4-ADNT glucoside (rxn25810; gapfilling)
2-Hydroxylamino-4,6-dinitrotoluene + UDP-GLUCOSE => UDP + H+ + 2-HADNT C-glucoside (rxn25812; gapfilling)
4-methylthio 2-oxobutyrate + Donor-H2 <=> Acceptor + 2-hydroxy-4-methylthiobutanoate (rxn25813; gapfilling)
2-hydroxy-4-methylthiobutanoate + Methylated-methyl-acceptors <=> 4-dimethylsulfonio-2-hydroxybutyrate + Demethylated-methyl-acceptors (rxn25814; gapfilling)
H2O + 4-dimethylsulfonio-2-hydroxybutyrate => CO2 + 4 H+ + DMSP (rxn25816; gapfilling)
H+ + S-Methyl-L-methionine => CO2 + DMSP-amine (rxn25817; gapfilling)
H2O + O2 + DMSP-amine => NH3 + H2O2 + 3-dimethylsulfoniopropionaldehyde (rxn25818; gapfilling)
H2O + NAD + 3-dimethylsulfoniopropionaldehyde <=> NADH + 2 H+ + DMSP (rxn25819; gapfilling)
H+ + S-Methyl-L-methionine + 2-Oxo-carboxylates <=> CO2 + Amino-Acids-20 + 3-dimethylsulfoniopropionaldehyde (rxn25821; gapfilling)
H2O + Methyl sulfide + 2 Oxidized-cytochromes-c2 <=> 2 H+ + DMSO + 2 Reduced-cytochromes-c2 (rxn25825; gapfilling)
NADPH + O2 + H+ + Methyl sulfide <=> H2O + NADP + DMSO (rxn25826; gapfilling)
NADPH + O2 + H+ + DMSO <=> H2O + NADP + Dimethyl sulfone (rxn25827; gapfilling)
O2 + FMNH2 + Dimethyl sulfone <=> FMN + Formaldehyde + 3 H+ + methanesulfonate (rxn25828; gapfilling)
NH3 + Oxaloacetate => H2O + Iminoaspartate (rxn25829; gapfilling)
Biotinylated-MadF-Proteins + Malonate-Decarboxylases-Malonyl-Form <=> Carboxylated-Biotinylated-MadF-Proteins + Malonate-Decarboxylases-Acetyl-Form (rxn25830; gapfilling)
ATP + Acetate + Malonate-Decarboxylases-Thiol-Form <=> PPi + AMP + Malonate-Decarboxylases-Acetyl-Form (rxn25831; gapfilling)
H2O + PHOSPHATIDYL-MYO-INOSITOL-45-BISPHOSPHA <=> Phosphate + 1-PHOSPHATIDYL-1D-MYO-INOSITOL-5-PHOSPHA (rxn25833; gapfilling)
L-Cysteine + ThiI-L-cysteine <=> L-Alanine + H+ + ThiI-S-sulfanylcysteine (rxn25837; gapfilling)
H+ + Adenylated-ThiS-Proteins + ThiI-S-sulfanylcysteine <=> AMP + Sulfur-Carrier-Proteins-ThiI + Thiocarboxyadenylated-ThiS-Proteins (rxn25838; gapfilling)
ATP + H+ + Thi-S <=> PPi + Adenylated-ThiS-Proteins (rxn25839; gapfilling)
(25S)-3alpha,7alpha,12alpha-Trihydroxy-5beta-cholestan-26-oyl-CoA + Acceptor <=> (24E)-3alpha,7alpha,12alpha-trihydroxy-5beta-cholest-24-enoyl-CoA + Donor-H2 (rxn25842; gapfilling)
NAD + (24R)-hydroxy,(25R)-trihydroxycholestanoyl-CoA <=> NADH + H+ + 3alpha,7alpha,12alpha-Trihydroxy-5beta-24-oxocholestanoyl-CoA (rxn25844; gapfilling)
NADP + 16-Hydroxypalmitate <=> NADPH + H+ + 16-Oxo-palmitate (rxn25847; gapfilling)
H2O + NADP + 16-Oxo-palmitate <=> NADPH + 2 H+ + Hexadecanedioate (rxn25848; gapfilling)
Oleate + A-LIPID-HYDROPEROXIDE <=> cis-9,10-Epoxystearic acid + Alcohols (rxn25849; gapfilling)
S-Adenosyl-L-methionine + Chrysosplenol C <=> S-Adenosyl-homocysteine + H+ + Chrysosplenetin (rxn25855; gapfilling)
cis-indole-2,3-dihydrodiol => H2O + Indoxyl (rxn25856; gapfilling)
2 NADH + O2 + indol => 2 NAD + cis-indole-2,3-dihydrodiol (rxn25857; gapfilling)
H+ + Arsenate + Red-Glutaredoxins <=> H2O + Arsenite + Ox-Glutaredoxins (rxn25858; gapfilling)
O2 + 2 Indoxyl => 2 H2O + cystoceva (rxn25859; gapfilling)
S-Adenosyl-L-methionine + Indoleacetate <=> S-Adenosyl-homocysteine + IAA methyl ester (rxn25866; gapfilling)
Provitamin D3 + UV <=> Previtamin D(3) (rxn25868; gapfilling)
Previtamin D(3) + deltaH <=> Vitamin D3 (rxn25869; gapfilling)
H2O + p-Ethylphenol + Acceptor <=> S-1-(4-hydroxyphenyl)-ethanol + Donor-H2 (rxn25870; gapfilling)
NAD + S-1-(4-hydroxyphenyl)-ethanol <=> NADH + H+ + 4'-Hydroxyacetophenone (rxn25871; gapfilling)
2 H2O + ATP + CO2 + 4'-Hydroxyacetophenone => 2 Phosphate + AMP + 3 H+ + 4-hydroxybenzoyl-acetate (rxn25872; gapfilling)
ATP + CoA + 4-hydroxybenzoyl-acetate => PPi + AMP + 4-hydroxybenzoyl-acetyl-CoA (rxn25873; gapfilling)
CoA + 4-hydroxybenzoyl-acetyl-CoA <=> Acetyl-CoA + 4-Hydroxybenzoyl-CoA (rxn25874; gapfilling)
NADPH + O2 + H+ + 5beta-Cholestane-3alpha,7alpha-diol => H2O + NADP + (25R)-5beta-cholestane-3alpha,7alpha,26-triol (rxn25880; gapfilling)
NAD + (25R)-5beta-cholestane-3alpha,7alpha,26-triol <=> NADH + H+ + (25R)-3alpha,7alpha-dihydroxy-5beta-cholestan-26-al (rxn25881; gapfilling)
H2O + NAD + (25R)-3alpha,7alpha-dihydroxy-5beta-cholestan-26-al <=> NADH + 2 H+ + 3alpha,7alpha-Dihydroxy-5beta-cholestanate (rxn25882; gapfilling)
H2O + (24E)-3alpha,7alpha-dihydroxy-5beta-cholest-24-enoyl-CoA <=> (24R,25R)-3alpha,7alpha,24-trihydroxy-5beta-cholestanoyl CoA (rxn25885; gapfilling)
NAD + (24R,25R)-3alpha,7alpha,24-trihydroxy-5beta-cholestanoyl CoA <=> NADH + H+ + 3alpha,7alpha-dihydroxy-24-oxo-5beta-cholestanoyl CoA (rxn25887; gapfilling)
CoA + 3alpha,7alpha-dihydroxy-24-oxo-5beta-cholestanoyl CoA <=> Propionyl-CoA + Chenodeoxycholoyl-CoA (rxn25889; gapfilling)
O2 + 2-Oxoglutarate + MCPA => CO2 + Succinate + Glyoxalate + 4-Chloro-2-methylphenol (rxn25896; gapfilling)
NADPH + O2 + H+ + 4-Chloro-2-methylphenol => H2O + NADP + 5-Chloro-3-methylcatechol (rxn25897; gapfilling)
NADH + O2 + H+ + 3-chlorobenzoate => NAD + 3-chloro-3,5-cyclohexadiene-l,2-diol-1-carboxylate (rxn25900; gapfilling)
NADH + O2 + H+ + 3-chlorobenzoate => NAD + 5-chloro-3,5-cyclohexadiene-l,2-diol-1-carboxylate (rxn25901; gapfilling)
NAD + 3-chloro-3,5-cyclohexadiene-l,2-diol-1-carboxylate => NADH + CO2 + 3-Chlorocatechol (rxn25902; gapfilling)
NAD + 5-chloro-3,5-cyclohexadiene-l,2-diol-1-carboxylate => NADH + CO2 + 4-Chlorocatechol (rxn25903; gapfilling)
1,2,4,5-tetrachlorobenzene dihydrodiol <=> H+ + Cl- + 3,4,6-Trichlorocatechol (rxn25905; gapfilling)
NAD + 1,2-dichlorobenzene dihydrodiol => NADH + H+ + 3,4-dichlorocatechol (rxn25907; gapfilling)
NAD + 1,2,3-trichlorobenzene dihydrodiol => NADH + H+ + 3,4,5-trichlorocatechol (rxn25909; gapfilling)
O2 + 3,4-dichlorocatechol => 2 H+ + 2,3-dichloro-cis,cis-muconate (rxn25910; gapfilling)
NADH + 5-chloromaleylacetate <=> NAD + Cl- + Maleylacetate (rxn25911; gapfilling)
2,3-dichloro-cis,cis-muconate <=> Cl- + 5-chloro-4-carboxymethylene-but-2-en-4-olide (rxn25912; gapfilling)
H2O + 5-chloro-4-carboxymethylene-but-2-en-4-olide => H+ + 5-chloromaleylacetate (rxn25913; gapfilling)
(+)-5-chloromuconolactone <=> H+ + Cl- + trans-4-Carboxymethylenebut-2-en-4-olide (rxn25915; gapfilling)
H+ + 2-chloro-4-methyl-cis,cis-muconate <=> 2-chloro-4-methyl-cis-dienelactone (rxn25917; gapfilling)
H+ + 2-chloro-4-methyl-cis,cis-muconate => 5-chloro-3-methyl-cis-dienelactone (rxn25918; gapfilling)
O2 + 5-Chloro-3-methylcatechol => 2 H+ + 4-chloro-2-methyl-cis,cis-muconate (rxn25921; gapfilling)
4-chloro-2-methyl-cis,cis-muconate <=> Cl- + 2-methyl-cis-dienelactone (rxn25922; gapfilling)
4-chloro-2-methyl-cis,cis-muconate <=> Cl- + 2-methyl-trans-dienelactone (rxn25923; gapfilling)
H+ + 4-chloro-2-methyl-cis,cis-muconate <=> 3-chloro-5-methyl-muconolactone (rxn25924; gapfilling)
NAD + 5-chloro-3-methyl benzene dihydrodiol => NADH + H+ + 5-Chloro-3-methylcatechol (rxn25926; gapfilling)
NAD + 3-chlorobenzyl alcohol <=> NADH + H+ + 3-chlorobenzaldehyde (rxn25928; gapfilling)
H2O + NAD + 3-chlorobenzaldehyde <=> NADH + 2 H+ + 3-chlorobenzoate (rxn25930; gapfilling)
NADPH + H+ + 2 Farnesyldiphosphate => NADP + 2 PPi + C30 botryococcene (rxn25931; gapfilling)
Carnitine + Fatty-Acyl-CoA <=> CoA + O-Acyl-L-Carnitines (rxn25935; gapfilling)
H2O + 1,3,6,8-Naphthalenetetrol <=> 5 H+ + Flaviolin (rxn25941; gapfilling)
5 CoA + CO2 + 1,3,6,8-Naphthalenetetrol => 5 Malonyl-CoA (rxn25942; gapfilling)
UDP-galactose + Sucrose <=> UDP + H+ + alpha-D-Gal-(1->3)-alpha-D-Gal-(1->2)-beta-D-Fru (rxn25943; gapfilling)
2 H+ + Ox-Thioredoxin + 2 Reduced-ferredoxins <=> 2 Oxidized-ferredoxins + Red-Thioredoxin (rxn25944; gapfilling)
CoA + 3-Oxopropanoate + NAD-P-OR-NOP <=> CO2 + Acetyl-CoA + NADH-P-OR-NOP (rxn25951; gapfilling)
13 Isopentenyldiphosphate + Farnesyldiphosphate => 13 PPi + di-trans, poly-cis-polyprenyl diphosphate (C80) (rxn25952; gapfilling)
H2O + di-trans, poly-cis-polyprenyl diphosphate (C80) => PPi + di-trans, poly-cis-polyprenol (C80) (rxn25953; gapfilling)
NADPH + H+ + di-trans, poly-cis-polyprenol (C80) => NADP + DOLICHOL (rxn25954; gapfilling)
2 D-Galactosyl-12-diacyl-glycerols <=> 1,2-Diacyl-sn-glycerol + Galactosyl-galactosyl-diacyl-glycerols (rxn25955; gapfilling)
Tyramine => Dopamine (rxn25956; gapfilling)
H2O + UDP-N-acetylglucosamine => UDP + H+ + N-acetyl-beta-D-mannosamine (rxn25962; gapfilling)
CTP + Neu5Ac => PPi + CMP-N-acetylneuraminate (rxn25964; gapfilling)
Phosphoenolpyruvate + 5 H+ + D-mannose-6-phosphate => Phosphate + 2-keto-3-deoxy-D-glycero-D-galacto-nononate-9-phosphate (rxn25966; gapfilling)
H2O + 2-keto-3-deoxy-D-glycero-D-galacto-nononate-9-phosphate <=> Phosphate + 2-keto-3-deoxy-D-glycero-D-galacto-nononate (rxn25967; gapfilling)
CTP + 2-keto-3-deoxy-D-glycero-D-galacto-nononate => PPi + CMP-2-keto-3-deoxy-D-glycero-D-galacto-nononate (rxn25968; gapfilling)
H2O + Acceptor + Deoxy-Ribonucleoside-Diphosphates <=> Donor-H2 + Ribonucleoside-Diphosphates (rxn25974; gapfilling)
CoA + Pyruvate-dehydrogenase-acetylDHlipoyl => Acetyl-CoA + Pyruvate-dehydrogenase-dihydrolipoate (rxn25978; gapfilling)
CO2 + Pyruvate-dehydrogenase-acetylDHlipoyl => Pyruvate + H+ + Pyruvate-dehydrogenase-lipoate (rxn25979; gapfilling)
Lipoyl-ACP + Apo-GcvH <=> ACP + PROTEIN-LIPOYLLYSINE (rxn25980; gapfilling)
ATP + H+ + (R)-Lipoic acid + Apo-GcvH <=> PPi + AMP + PROTEIN-LIPOYLLYSINE (rxn25981; gapfilling)
CoA + Oxo-glutarate-dehydro-suc-DH-lipoyl => Succinyl-CoA + Oxo-glutarate-dehydrogenase-DH-lipoyl (rxn25982; gapfilling)
S-Adenosyl-L-methionine + tRNA-with-7-aminomethyl-7-deazaguanine <=> L-Methionine + H+ + Adenine + tRNAs-containing-epoxy-quenosine (rxn25988; gapfilling)
kdo2-lipid a + Phospholipids <=> hepta-acylated KDO(2)-lipid (A) + A-GLYCEROL-ESTER (rxn25992; gapfilling)
L-1-PHOSPHATIDYL-GLYCEROL + Prolipoproteins <=> DL-Glyceryl 1-phosphate + Diacylglycerol-Prolipoproteins (rxn25995; gapfilling)
kdo2-lipid a + 2 Undecaprenyl phosphate alpha-L-Ara4N <=> 2 di-trans,poly-cis-Undecaprenyl phosphate + 4'-alpha-L-Ara4N-alpha-Kdo-(2->4)-alpha-Kdo-(2->6)-[P4'-alpha-L-ara4N]-lipid A (rxn25998; gapfilling)
H2O + Selenite + Acceptor <=> Selenate + Donor-H2 (rxn26004; gapfilling)
H+ + Malonyl-acyl-carrierprotein- + Cis-delta-3-decenoyl-ACPs <=> CO2 + ACP + a 3-oxo-cis-delta5-dodecenoyl-[acp] (rxn26005; gapfilling)
NADPH + a 3-oxo-cis-delta5-dodecenoyl-[acp] <=> NADP + a 3-hydroxy cis delta5-dodecenoyl-[acp] (rxn26006; gapfilling)
a 3-hydroxy cis delta5-dodecenoyl-[acp] <=> H2O + H+ + Trans-D3-cis-D5-dodecenoyl-ACPs (rxn26007; gapfilling)
NADPH + Trans-D3-cis-D5-dodecenoyl-ACPs <=> NADP + H+ + Cis-Delta5-dodecenoyl-ACPs (rxn26008; gapfilling)
ATP + L-Serine + H+ + SEC-tRNAs <=> PPi + AMP + L-seryl-SEC-tRNAs (rxn26009; gapfilling)
Isovaleryl-CoA + ETF-Oxidized <=> Dimethylacryloyl-CoA + ETF-Reduced (rxn26011; gapfilling)
GTP + H+ + Molybdoenzyme molybdenum cofactor <=> PPi + MGD (rxn26021; gapfilling)
H2O2 + Red-Thioredoxin => 2 H2O + Ox-Thioredoxin (rxn26026; gapfilling)
NADPH + H+ + ETR-Quinones <=> NADP + ETR-Quinols (rxn26027; gapfilling)
O2 + FMNH2 + Alkanesulfonates <=> H2O + FMN + Sulfite + Aldehydes (rxn26030; gapfilling)
O2 + 2,3-Dihydroxybenzoate => 2 H+ + 2-carboxymuconate (rxn26033; gapfilling)
O2 + 4 H+ + 4 Cu(I) => 2 H2O + 4 Cu2+ (rxn26035; gapfilling)
L-Cysteine + L-Cysteine-Desulfurases <=> L-Alanine + H+ + Persulfurated-L-cysteine-desulfurases (rxn26037; gapfilling)
beta-D-Fructose 6-phosphate <=> Glyceraldehyde3-phosphate + Glycerone (rxn26038; gapfilling)
H2O + cleaved-lipoprotein-signal-peptide <=> Peptides (rxn26040; gapfilling)
General-Protein-Substrates <=> L-Arginine + Peptides (rxn26044; gapfilling)
2 O2 + Menadiol <=> 2 H+ + 2 O2- + Menadione (rxn26051; gapfilling)
H2O + Cytidine <=> Cytosine + RIBOSE (rxn26065; gapfilling)
H2O + Xanthosine <=> XAN + RIBOSE (rxn26066; gapfilling)
H2O + Guanosine <=> Guanine + RIBOSE (rxn26067; gapfilling)
H2O + Deoxy-Ribonucleoside-Monophosphates <=> Phosphate + Deoxy-Ribonucleosides (rxn26068; gapfilling)
H2O + gamma-glutamyl-gamma-butyraldehyde + NAD-P-OR-NOP <=> 2 H+ + gamma-Glutamyl-GABA + NADH-P-OR-NOP (rxn26069; gapfilling)
H2 + Acceptor <=> Donor-H2 (rxn26071; gapfilling)
CPD0-2351 <=> CPD0-2354 + Ribonucleoside-Monophosphates (rxn26074; gapfilling)
RNA-Holder <=> Nucleoside-Monophosphates (rxn26075; gapfilling)
Sedoheptulose7-phosphate <=> D-ALPHABETA-D-HEPTOSE-7-PHOSPHATE (rxn26079; gapfilling)
ATP + D-ALPHABETA-D-HEPTOSE-7-PHOSPHATE => ADP + H+ + D-Glycero-D-manno-heptose1-7-bisphosphate (rxn26080; gapfilling)
kdo2-lipid iva + L-1-PHOSPHATIDYL-ETHANOLAMINE <=> 1,2-Diacyl-sn-glycerol + phosphatidylethanolamine-KDO2-lipidA (rxn26084; gapfilling)
DNA-N <=> Nucleoside-Monophosphates (rxn26086; gapfilling)
Single-Stranded-DNAs <=> Short-RNA-Fragments (rxn26088; gapfilling)
H2O + 4-aminobenzoyl-glutamate <=> L-Glutamate + ABEE (rxn26090; gapfilling)
Acetyl-CoA + Carboxybiotin-BCCP <=> Malonyl-CoA + BCCP-dimers (rxn26091; gapfilling)
kdo2-lipid iva + ADP-L-glycero-D-manno-heptose <=> ADP + H+ + heptosyl-Kdo2-lipid IVA (rxn26092; gapfilling)
2 Pre-tRNA-3-prime-half-molecules <=> ligated-tRNAs (rxn26094; gapfilling)
2 S-Adenosyl-L-methionine + N-6-isopentyl adenosine-37 tRNA + Sulfurated-Sulfur-Acceptors <=> S-Adenosyl-homocysteine + L-Methionine + H+ + 5'-Deoxyadenosine + 2-methylthio-N-6-isopentyl adenosine-37 tRNA + Unsulfurated-Sulfur-Acceptors (rxn26095; gapfilling)
ATP + octanoate + Lipoyl-Protein <=> PPi + AMP + Octanoylated-domains (rxn26097; gapfilling)
DNA-Segment-Placeholder <=> DNA-Segment-in-Reverse-Orientations (rxn26098; gapfilling)
heptosyl-heptosyl-kdo2-lipidA + UDP-GLUCOSE <=> UDP + H+ + glucosyl-(heptosyl)2-Kdo2-lipid A (rxn26102; gapfilling)
ATP + glucosyl-(heptosyl)2-Kdo2-lipid A => ADP + H+ + glucosyl-(heptosyl)2-Kdo2-lipid A-phosphate (rxn26106; gapfilling)
ADP-L-glycero-D-manno-heptose + glucosyl-(heptosyl)2-Kdo2-lipid A-phosphate <=> ADP + H+ + glucosyl-(heptosyl)3-Kdo2-lipid A-phosphate (rxn26108; gapfilling)
ATP + glucosyl-(heptosyl)3-Kdo2-lipid A-phosphate => ADP + H+ + glucosyl-(heptosyl)3-Kdo2-lipid A-bisphosphate (rxn26110; gapfilling)
UDP-galactose + glucosyl-(heptosyl)3-Kdo2-lipid A-bisphosphate <=> UDP + H+ + galactosyl-glucosyl-(heptosyl)3-Kdo2-lipid A-bisphosphate (rxn26112; gapfilling)
galactosyl-glucosyl-(heptosyl)3-Kdo2-lipid A-bisphosphate + UDP-GLUCOSE <=> UDP + H+ + galactosyl-(glucosyl)2-(heptosyl)3-Kdo2-lipid A-bisphosphate (rxn26113; gapfilling)
galactosyl-(glucosyl)2-(heptosyl)3-Kdo2-lipid A-bisphosphate + UDP-GLUCOSE <=> UDP + H+ + galactosyl-(glucosyl)3-(heptosyl)3-Kdo2-lipid A-bisphosphate (rxn26115; gapfilling)
ADP-L-glycero-D-manno-heptose + galactosyl-(glucosyl)3-(heptosyl)3-Kdo2-lipid A-bisphosphate <=> ADP + lipid A-core (rxn26117; gapfilling)
NADPH + H+ + 4-nitrobenzaldehyde <=> NADP + 4-nitrobenzyl alcohol (rxn26123; gapfilling)
H2O + CPD0-971 <=> Maltotetraose + CPD0-1027 (rxn26125; gapfilling)
Phosphate + Maltotetraose => Glucose-1-phosphate + Amylotriose (rxn26127; gapfilling)
H2O + Amylotriose => Maltose + alpha-D-Glucose (rxn26128; gapfilling)
H2O + 6-Phospho-D-gluconate <=> Phosphate + GLCN (rxn26129; gapfilling)
H2O + D-fructose-1-phosphate <=> Phosphate + D-Fructose (rxn26130; gapfilling)
L-Lysine <=> (R)-beta-lysine (rxn26135; gapfilling)
S-Adenosyl-L-methionine + General-Protein-Substrates <=> General-Methyl-Protein-Substrates (rxn26136; gapfilling)
H+ + 2-Oxobutyrate + Aminated-Amine-Donors <=> 2-Aminobutyrate + Deaminated-Amine-Donors (rxn26139; gapfilling)
UDP-D-galacto-1,4-furanose + Glcp-alpha-octyl <=> UDP + H+ + Galf-beta-1,6-Glcp-alpha-octyl (rxn26143; gapfilling)
ATP + L-1-PHOSPHATIDYL-GLYCEROL <=> ADP + H+ + L-1-PHOSPHATIDYL-GLYCEROL-P (rxn26145; gapfilling)
H2O + N-acetyl-beta-D-glucosamine(anhydrous)-N-acetylmuramate => N-Acetyl-beta-D-glucosamine + 1,6-Anhydro-N-acetyl-beta-muramate (rxn26149; gapfilling)
H2O + L-Ala-gamma-D-Glu-DAP-D-Ala <=> D-Alanine + L-Ala-gamma-D-Glu-Dap (rxn26150; gapfilling)
3 H+ + Nitrate + 2 e- <=> H2O + Nitrite (rxn26151; gapfilling)
2 H+ + 2 e- + Ubiquinones <=> Ubiquinols (rxn26153; gapfilling)
2 H+ + Fumarate + 2 e- <=> Succinate (rxn26154; gapfilling)
NAD + H+ + 2 e- <=> NADH (rxn26155; gapfilling)
CO2 + H+ + 2 e- <=> Formate (rxn26156; gapfilling)
2 H+ + 2 e- + Menaquinones <=> Menaquinols (rxn26157; gapfilling)
2 H+ + Glycerone-phosphate + 2 e- <=> Glycerol-3-phosphate (rxn26179; gapfilling)
Glycerol-3-phosphate + Ubiquinones <=> Glycerone-phosphate + Ubiquinols (rxn26180; gapfilling)
2 H+ + 2 e- + ETR-Quinones <=> ETR-Quinols (rxn26195; gapfilling)
Glycerol-3-phosphate + ETR-Quinones <=> Glycerone-phosphate + ETR-Quinols (rxn26196; gapfilling)
Pyruvate + 2 H+ + 2 e- <=> D-Lactate (rxn26266; gapfilling)
2 H+ + DMSO + 2 e- <=> H2O + Methyl sulfide (rxn26267; gapfilling)
3 H+ + (CH3)3NO + 2 e- <=> H2O + (CH3)3N (rxn26268; gapfilling)
H+ + (CH3)3NO + Menaquinols <=> H2O + (CH3)3N + Menaquinones (rxn26269; gapfilling)
O2 + 4 H+ + 4 e- <=> 2 H2O (rxn26290; gapfilling)
Pyruvate + 2 H+ + 2 e- <=> L-Lactate (rxn26299; gapfilling)
Phosphate + AThTP => ADP + TPP (rxn26301; gapfilling)
H2O + 4-Oxobutanoate + NAD-P-OR-NOP <=> Succinate + 2 H+ + NADH-P-OR-NOP (rxn26302; gapfilling)
colanic acid + lipid A-core <=> MLPS (rxn26303; gapfilling)
alpha-L-fucopyranose <=> beta-L-fucopyranose (rxn26305; gapfilling)
beta-D-Ribofuranose <=> RIBOSE (rxn26306; gapfilling)
alpha-L-Rhamnose <=> beta-L-Rhamnose (rxn26307; gapfilling)
2 H+ + 2 e- + Ubiquinone-8 <=> Ubiquinol-8 (rxn26308; gapfilling)
RNA-Holder <=> 23-cyclic-nucloetide-PO4 + 3-phosphooligonucleotides (rxn26311; gapfilling)
LACT <=> allolactose (rxn26312; gapfilling)
NADH + H+ + Menaquinones <=> NAD + Menaquinols (rxn26317; gapfilling)
H2O + 3,5-tetradecadienoyl-CoA => CoA + H+ + 3,5-tetradecadienoate (rxn26329; gapfilling)
NADP + Glycerol-3-phosphate <=> NADPH + H+ + L-GAP (rxn26338; gapfilling)
UDP-N-acetylglucosamine <=> UDP + CPD0-1192 (rxn26339; gapfilling)
H2O + CPD0-1192 <=> Acetate + partially N-deacetylated poly-beta-1,6-N-acetyl-D-glucosamine (rxn26341; gapfilling)
H2O + ATP + Acetyl-CoA + Elongation-tRNAmet <=> ADP + Phosphate + CoA + H+ + Elongator-tRNAMet-acetylcytidine (rxn26343; gapfilling)
ATP + L-Glutamate + tRNAs-Asp-with-queuosine <=> PPi + AMP + 2 H+ + tRNAs-with-glutamylated-queuosine (rxn26345; gapfilling)